Relations of Homo sapiens PDGFB in Comparative Toxicogenomics Database, through Pathway Commons
Pathway Commons computed the links between genes from records about chemicals. Many just mean that two genes share a chemical or a treatment in the cited papers.

PDGFB catalyses a step that precedes the step catalysed by IL1B [PMID 11710721, 21251946]; PTH [PMID 15891005, 19576918]; VDR [PMID 15883634, 16048257, 19576918].
PDGFB changes the state of AKT1 [PMID 1374684, 1381348, 1652056, 2466336, 2833705, 7543144 and 185 more]; ALG2 [PMID 18997320, 19576918]; ALOX5 [PMID 7577949, 19576918]; ALPP [PMID 16815919, 19576918]; ANXA5 [PMID 11578147, 16076491, 19576918]; AOC1 [PMID 12072962, 19576918]; ATP5PF [PMID 11710721, 15949477, 21251946]; BCL2 [PMID 11710721, 17136320, 21251946]; BID [PMID 11710721, 19284563, 19464277, 19576918, 21251946, 23660334]; CALM1 [PMID 1708307, 8125934, 8316840, 8903320, 9115251, 9398617 and 19 more]; CAPN1 [PMID 19576918, 31398423]; CASP3 [PMID 11710721, 19464277, 21251946, 23660334, 26884717]; CASR [PMID 19576918]; CDK5R1 [PMID 18242949, 19576918]; CDKN1B; CP [PMID 17242517, 19576918]; F8 [PMID 11513607, 19576918]; GABBR1 [PMID 15627515, 19576918]; GABBR2 [PMID 15627515, 19576918]; GAST [PMID 9277405, 19576918]; IL1B [PMID 19576918, 21320518]; IL2 [PMID 11710721, 19576918, 21251946, 21320518, 22429591]; ITGB1BP2 [PMID 19576918, 23184943]; ITIH1 [PMID 16768462, 19576918]; ITIH2 [PMID 16768462, 19576918].
PDGFB changes the state of MAPK1 [PMID 26643070]; MAPK3 [PMID 26643070]; MARCO [PMID 18836211, 19576918]; MGP [PMID 18369157, 19576918]; MMP2 [PMID 11710721, 11929863, 17561096, 19576918, 21251946, 22314268]; MMP9 [PMID 19576918, 22314268]; OCLN [PMID 11054866, 19576918]; PARP1 [PMID 11710721, 21251946, 24100277]; PCDH19 [PMID 18469813, 19576918]; PDGFRB [PMID 9739761, 20709806]; PLCG1 [PMID 1374684, 1381348, 1656221, 2466336, 2472219, 2833705 and 145 more]; PPP1R12A; PRL [PMID 6197504, 19576918]; PRLR [PMID 6197504, 19576918]; PRNP [PMID 11710721, 19697239, 21251946]; PTK2 [PMID 10640419, 11054866, 11710721, 16124896, 17888894, 19464277 and 8 more]; RB1; RPS6KB1; RYR1 [PMID 15381065, 15628869, 19576918]; S100A13 [PMID 16766622, 19576918]; S100A2 [PMID 17239974, 19576918]; S100A8 [PMID 17050004, 19576918]; S100A9 [PMID 17050004, 19576918]; SOD1 [PMID 19576918]; SP1.
PDGFB changes the state of SUGT1 [PMID 19576918, 23184943]; TJP1 [PMID 11054866, 19576918]; TNFAIP6 [PMID 16768462, 19576918]; TNNC1 [PMID 18212018, 19576918]; TP53 [PMID 11710721, 17136320, 21251946, 22886373]; UMOD [PMID 19576918, 35263610]; VEGFA; WNT5A [PMID 19576918, 24658506].
PDGFB controls consumption of ethanol [PMID 11710721, 21251946].
PDGFB controls expression of BAX [PMID 21483469]; BCL2 [PMID 21483469]; CCNA1; CCNA2; CCND1; CCND3; CDK2; CDK4; CDKN1A; CDKN1B; EIF4EBP1; MMP9; RHOA; ROCK1; ROCK2; RPS6; RPS6KB1.
PDGFB controls production of inositol phosphate [PMID 9581680]; reactive oxygen species [PMID 11710721, 21251946].
PDGFB has its expression controlled by ABCB4; CDKN1A [PMID 36142876]; ESR2 [PMID 36142876]; MAPK9 [PMID 22004089]; NFKBIA [PMID 22004089]; NOG [PMID 27188386]; PPARG [PMID 32917723]; TGFB1 [PMID 30165855].
PDGFB has its state changed by ABCB1 [PMID 9581680, 15112361]; ABCC2 [PMID 28189646, 29681089]; ADIPOQ [PMID 15866426, 19081562]; AGTR1 [PMID 26599707, 28189646]; AHR [PMID 25896968]; AKR1C3 [PMID 15866426, 19010312, 20036328]; APP [PMID 28189646, 33971107]; BICD1 [PMID 28189646, 31846791]; BMP15 [PMID 15866426, 22366471]; BMP2 [PMID 15866426, 23313114]; CAT [PMID 28189646, 30477822]; CDH13 [PMID 28189646, 30476760]; CES1 [PMID 18499340, 23423710]; CGA [PMID 15866426, 19501113, 20378682, 22451503]; CGB3 [PMID 8263139, 15866426, 18191855, 19368227, 20130263, 22429990 and 2 more]; CGB5 [PMID 8263139, 15866426, 18191855, 19368227, 20130263, 22429990 and 2 more]; CGB8 [PMID 8263139, 15866426, 18191855, 19368227, 20130263, 22429990 and 2 more]; COMT [PMID 15288375, 15866426]; CXCL8 [PMID 25896968, 28238931]; CYP19A1 [PMID 9435150, 15866426, 16024248, 16030167, 16054388, 16569475 and 4 more]; CYP1A1 [PMID 15866426, 28189646, 29627601, 29681089, 31374317]; CYP1A2 [PMID 28189646, 29681089]; CYP2A6 [PMID 16149045]; CYP2B6 [PMID 28189646, 29681089]; CYP2C19 [PMID 9714305, 15866426, 28189646, 29681089].
PDGFB has its state changed by CYP2D6 [PMID 28189646, 29681089]; ESR1 [PMID 15866426, 16061840]; ESRRA [PMID 15866426, 20351196]; FGF8 [PMID 15866426]; FGF9 [PMID 15866426, 22798350]; FLOT1 [PMID 22300531, 22669515]; FLOT2 [PMID 22300531, 22669515]; FSHB [PMID 8263139, 15866426, 17028438, 18535249, 19081562, 19501113 and 12 more]; GDF9 [PMID 15866426, 22366471]; GEMIN4 [PMID 28189646]; GRB14 [PMID 27281273, 28189646]; GSTP1 [PMID 22228263, 24117884, 28189646, 30477822]; HSD17B1 [PMID 15866426, 16054388, 18855374]; HSD17B12 [PMID 15866426, 16166196, 17280614, 17641292]; HSD17B2 [PMID 15866426, 16054388]; HSD17B4 [PMID 15866426, 16054388]; HSD17B7 [PMID 15866426, 16054388]; HSPA1A [PMID 25896968, 31730894]; IGF1 [PMID 15866426, 17656051, 19081562, 21239528, 21315524, 22798350 and 2 more]; IGF2 [PMID 15866426, 24055520]; IL1F10 [PMID 28189646, 31846791]; IL1RN [PMID 28189646, 31846791]; IL6 [PMID 25133672, 26911440, 28189646]; KCNQ1 [PMID 27281273, 28189646]; LHB [PMID 8263139, 15866426, 19394185, 23433069].
PDGFB has its state changed by MIR149 [PMID 28189646, 34331613]; NAMPT [PMID 15866426, 23315983]; NAT2 [PMID 28189646, 29681089]; PRKAA2 [PMID 28189646, 29753072]; PRL [PMID 2943108, 12650681, 15866426]; PSEN1 [PMID 28189646, 33971107]; PTPRD [PMID 27281273, 28189646]; SLC22A1 [PMID 9581680, 24947867]; SLCO1A2 [PMID 9581680, 24947867]; SLCO1B1 [PMID 9581680, 24947867, 28189646, 29681089]; SLCO1B3 [PMID 9581680, 24947867, 28189646, 29681089]; SLCO2A1 [PMID 9581680, 24947867]; SLCO2B1 [PMID 9581680, 24947867]; SLCO5A1 [PMID 9581680, 24947867]; SOD2 [PMID 28189646, 30477822]; SULT1E1 [PMID 15866426]; TAB2 [PMID 28189646]; TGFB1 [PMID 15866426, 18635743]; TNF [PMID 15866426, 16030167]; TRPV1 [PMID 26599707, 28189646]; UBE2E2 [PMID 27281273, 28189646]; VPS26A [PMID 27281273, 28189646]; XPC [PMID 26655675, 28189646].
PDGFB is affected by (+)-taxifolin [PMID 17541156]; 1,1'-azobis(N,N-dimethylformamide) [PMID 16183647]; 17beta-estradiol [PMID 15866426, 16024245, 16033851, 17404688, 20660070, 30165855 and 1 more]; 18alpha-glycyrrhetinic acid [PMID 31325423]; 2,3,7,8-tetrachlorodibenzodioxine [PMID 25896968]; 2-(2-amino-3-methoxyphenyl)chromen-4-one [PMID 15728660]; 2-tert-butylhydroquinone [PMID 35724838]; 2-trans,6-trans,10-trans-geranylgeranyl diphosphate [PMID 15728660]; 5-aza-2'-deoxycytidine [PMID 23423710]; 6,7-dimethoxy-2-phenylquinoxaline [PMID 16149045, 23457620, 25896968]; 6-chloro-2,3,4,9-tetrahydro-1H-carbazole-1-carboxamide [PMID 20426787, 21163946, 21212096, 21593185, 22146233, 22447223 and 17 more]; 9-cis-retinoic acid [PMID 11348869]; ADP [PMID 17303692]; AICA ribonucleotide [PMID 19625624]; ATP [PMID 34216621]; Anagrelide [PMID 15682418]; Arsenic Trioxide [PMID 35276128]; Bardoxolone methyl [PMID 35724838]; CAY10591 [PMID 34520103]; Copper [PMID 30911355]; Delta(9)-tetrahydrocannabinol [PMID 26733986]; LY294002 [PMID 15919668, 23457620]; Licochalcone B [PMID 33647349]; N(alpha)-methyl-L-tryptophan [PMID 31054353]; N-acetyl-L-cysteine [PMID 26138014].
PDGFB is affected by N-benzyloxycarbonyl-L-leucyl-L-leucyl-L-leucinal [PMID 15728660]; N-methyl-N'-nitro-N-nitrosoguanidine [PMID 12634122]; NAD [PMID 25536389]; Nicotine [PMID 16149045, 16254210, 32512034]; Resveratrol [PMID 9581680, 12002526, 15749705, 16343977, 17041012, 17103016 and 71 more]; S-(1,2-dichlorovinyl)-L-cysteine [PMID 35811015]; SB 203580 [PMID 15728660, 23457620]; Temsirolimus [PMID 16033649, 16954435]; U0126 [PMID 15919668, 23457620]; Y-27632 [PMID 30682444]; acetylsalicylic acid [PMID 17303692]; aflatoxin B1 [PMID 27153756]; all-trans-retinoic acid [PMID 11348869]; anagrelide [PMID 15682418]; andrographolide [PMID 35724838]; androst-4-ene-3,17-dione [PMID 16033851]; aristolochic acid A [PMID 33212167]; arotinoid acid [PMID 11348869]; arsenite(3-) [PMID 23974009]; benzamide [PMID 19616958]; benzo[a]pyrene [PMID 20064835, 22610609, 25896968, 27901495, 32234424, 34015484]; bisphenol A [PMID 31601247]; butan-1-ol [PMID 15919668]; butein [PMID 17327447]; cadmium atom [PMID 32917723].
PDGFB is affected by cadmium dichloride [PMID 26138014]; caffeine [PMID 21081844]; cannabidiol [PMID 31518892]; carmustine [PMID 15286697]; carvedilol [PMID 11904532]; chelator [PMID 30911355]; chondroitin sulfate [PMID 16945567]; cisplatin [PMID 27392435]; cyanidin [PMID 16921400]; cyclosporin A [PMID 8708960, 25562108]; deguelin [PMID 33512557]; delphinidin [PMID 16921400]; dioxygen [PMID 16373842, 20412331, 22711276, 24236059]; dorsomorphin [PMID 27188386]; doxorubicin [PMID 29803840]; enzyme activator [PMID 25707573]; ethanol [PMID 26733986]; ethylene glycol bis(2-aminoethyl)tetraacetic acid [PMID 19576918]; ethylparaben [PMID 37690743]; everolimus [PMID 16033851, 16951235, 19549709, 20890178, 21622721]; fenhexamid [PMID 25461557]; genistein [PMID 16945567]; geraniol [PMID 22200837]; hexadecanoic acid [PMID 25943029, 27133527]; imatinib methanesulfonate [PMID 15786421].
PDGFB is affected by isonicotinamide [PMID 21745208]; isoquinoline-1,5-diol [PMID 25517228]; letrozole [PMID 16033851]; lipopolysaccharide [PMID 18437699, 22004089, 25890327, 32800949, 35811015]; lipoxin A4 [PMID 12223454]; luzindole [PMID 25159133]; malvidin [PMID 16921400]; mancozeb [PMID 21251949]; maneb [PMID 21251949]; medroxyprogesterone acetate [PMID 15866426]; melatonin [PMID 19054297]; mercury dibromide [PMID 26272509, 27188386]; methotrexate [PMID 17400583]; methylmercury chloride [PMID 28001369]; metiram [PMID 21251949]; mevalonic acid [PMID 8231022, 15728660]; myclobutanil [PMID 25461557]; myricetin [PMID 22245592]; nebivolol [PMID 17310107]; nickel dichloride [PMID 18437699]; nicotinamide [PMID 16366736, 17103016, 17452443, 18420994, 18681908, 19071085 and 26 more]; oleic acid [PMID 25536389, 32918399]; palbociclib [PMID 21880723]; peonidin [PMID 16921400]; phenylarsine oxide [PMID 16183647].
PDGFB is affected by phenylmercury acetate [PMID 26272509, 27188386]; phenytoin [PMID 8463938, 9029455, 14741686]; phorbol 13-acetate 12-myristate [PMID 10352363, 10428506]; picoxystrobin [PMID 33512557]; pioglitazone [PMID 26643070]; potassium chromate [PMID 22714537]; progesterone [PMID 17404688, 20660070]; propanal [PMID 26079696]; pyrimidifen [PMID 33512557]; quercetin [PMID 9581680, 22245592]; ramipril [PMID 10352363]; ridaforolimus [PMID 32949624]; rotenone [PMID 33512557]; sarpogrelate [PMID 27133527]; serotonin [PMID 27133527]; silicon dioxide [PMID 22300531]; silver molecular entity [PMID 29703973]; simvastatin [PMID 8231022, 15728660]; sirolimus [PMID 11602639, 15050414, 15782132, 15806154, 15919668, 16283513 and 17 more]; sirtinol [PMID 16302818, 17041012, 17652729, 18681908, 19288225, 20370652 and 12 more]; sorafenib [PMID 21601561, 23036488, 32918399]; splitomicin [PMID 18482975, 20978007, 23525482]; sulforaphane [PMID 35724838]; sunitinib [PMID 31533062]; tamoxifen [PMID 19931998].
PDGFB is affected by thifluzamide [PMID 33512557]; torkinib [PMID 21322566, 23440206, 32512069]; triclosan [PMID 31714634]; tris(2-butoxyethyl) phosphate [PMID 29024780]; urethane [PMID 28818685]; valproic acid [PMID 29154799].
PDGFB is in a complex with PDGFA [PMID 14681455, 15207811].